glycerophosphodiester phosphodiesterase
Rhea reaction RHEA:29875

Enzyme classification: EC 3.1.4.46, glycerophosphodiester phosphodiesterase
Equation: sn-glycero-3-phospho-L-serine + H2O = sn-glycerol 3-phosphate + L-serine + H(+)
Left side:
- sn-glycero-3-phospho-L-serine [sn-glycero-3-phosphoserine(1−)]: CHEBI:64765; formula C6H13NO8P, charge -1; SMILES [NH3+][C@@H](COP(=O)([O-])OC[C@H](O)CO)C(=O)[O-]
- H2O [water]: CHEBI:15377; formula H2O, charge 0; SMILES O
Right side:
- sn-glycerol 3-phosphate [sn-glycerol 3-phosphate(2−)]: CHEBI:57597; formula C3H7O6P, charge -2; SMILES O=P([O-])([O-])OC[C@H](O)CO
- L-serine [L-serine zwitterion]: CHEBI:33384; formula C3H7NO3, charge 0; SMILES [NH3+][C@@H](CO)C(=O)[O-]
- H(+) [hydron]: CHEBI:15378; formula H, charge 1; SMILES [H+]
Reaction SMILES (left to right): [NH3+][C@@H](COP(=O)([O-])OC[C@H](O)CO)C(=O)[O-].[H]O[H]>>O=P([O-])([O-])OC[C@H](O)CO.[NH3+][C@@H](CO)C(=O)[O-].[H+]
Status: approved, chemically balanced.
Gene Ontology function: GO:0008889 glycerophosphodiester phosphodiesterase activity
Cross-references: EcoCyc RXN-14136; MetaCyc RXN-14136
Specific form of: a sn-glycero-3-phosphodiester + H2O = an alcohol + sn-glycerol 3-phosphate + H(+) (RHEA:12969)

Literature: PMID:6304089, PMID:18083802, PMID:2829735
